Pathway figure: State of oligomerization of Rubisco controls the rate of synthesis of the Rubisco large subunit in Chlamydomonas reinhardtii
Paper: The state of oligomerization of Rubisco controls the rate of synthesis of the Rubisco large subunit in Chlamydomonas reinhardtii. Wojciech Wietrzynski, et al. Plant Cell. 2021 May;33(5):1706-1727. PMC8254502, F12
Candidate Homo sapiens genes, from OCR of the figure and alias matching: GGPS1

Caption: Model of Rubisco biogenesis pathway and CES regulation. The rbcL mRNA, stabilized by the binding of the MRL1 PPR-protein to its 5′UTR region, can be translated. Nascent LSU is recruited by the chloroplast folding machinery. LSU propeptide is subsequently folded in the CPN60/20/10 chaperonin complex. The released LSU dimerizes, maybe with help of RBCX, and recruits RAF1 which is required for LSU2 stabilization. LSU2-RAF1 unit oligomerizes further to form Rubisco catalytic core. RAF1 is finally substituted by the SSU to form the complete holoenzyme. In the SSU-limiting context, the LSU-RAF1 HMWC is converting to a repressor of rbcL translation (CES process) preventing LSU wasteful production, by binding either directly rbcL mRNA or other factors, thereby displacing some RAF1 oligomers. Many aspects of this model remain unclear such as the identity of the proteins/RNA in the LSU regulator complex, or the exact role of the other Rubisco assembly chaperones such as RBCX1/2 and RAF2, or the presence of a functional homolog of the plant BSD2 factor in algae, which remains debated.
